H3C14 (histone cluster 2, H3c)
Signalling relations curated in SPIKE. Organism: Homo sapiens.

- Member of: H3 (family)
- Upstream: EP300 activates (+) H3C14 by acetylation [Shankaranarayanan 2001, PMID 11509556]
- Upstream: CREBBP activates (+) H3C14 by acetylation [Shankaranarayanan 2001, PMID 11509556]
- Interacts with: PARP3 (Y2H) [PMID 17145710, 17353931]; NASP (IP) [PMID 16189514]; STAT6 [PMID 15199062]